# Alphapapillomavirus regulatory protein E2
KEGG ortholog K21811

[Pathways]
  Human papillomavirus infection (map05165)

[Functional classification]
  KEGG Orthology (KO) > Brite Hierarchies > Viral protein families > Viral proteins
  Viral proteins > dsDNA viruses > Human papillomavirus

[References]
  Tsakogiannis D et al. Sites of disruption within E1 and E2 genes of HPV16 and association with cervical dysplasia. J Med Virol 87:1973-80 (2015) doi:10.1002/jmv.24256
